protein-disulfide reductase (glutathione)
Rhea reaction RHEA:21064

Enzyme classification: EC 1.8.4.2, protein-disulfide reductase (glutathione)
Equation: [protein]-disulfide + 2 glutathione = [protein]-dithiol + glutathione disulfide
Left side:
- [protein]-disulfide: GENERIC:10593; reactive part L-cystine residue (CHEBI:50058)
- 2 x glutathione [glutathionate(1−)]: CHEBI:57925; formula C10H16N3O6S, charge -1; SMILES [NH3+][C@@H](CCC(=O)N[C@@H](CS)C(=O)NCC(=O)[O-])C(=O)[O-]
Right side:
- [protein]-dithiol: GENERIC:10594; reactive part L-cysteine residue (CHEBI:29950, position C1); reactive part L-cysteine residue (CHEBI:29950, position C2)
- glutathione disulfide [glutathione disulfide(2−)]: CHEBI:58297; formula C20H30N6O12S2, charge -2; SMILES [NH3+][C@@H](CCC(=O)N[C@@H](CSSC[C@H](NC(=O)CC[C@H]([NH3+])C(=O)[O-])C(=O)NCC(=O)[O-])C(=O)NCC(=O)[O-])C(=O)[O-]
Reaction SMILES (left to right): *N[C@@H](CSSC[C@H](N*)C(*)=O)C(*)=O.[NH3+][C@@H](CCC(=O)N[C@@H](CS)C(=O)NCC(=O)[O-])C(=O)[O-].[NH3+][C@@H](CCC(=O)N[C@@H](CS)C(=O)NCC(=O)[O-])C(=O)[O-]>>*N[C@@H](CS)C(*)=O.*N[C@@H](CS)C(*)=O.[NH3+][C@@H](CCC(=O)N[C@@H](CSSC[C@H](NC(=O)CC[C@H]([NH3+])C(=O)[O-])C(=O)NCC(=O)[O-])C(=O)NCC(=O)[O-])C(=O)[O-]
Status: approved, chemically balanced.
Gene Ontology function: GO:0019153 protein-disulfide reductase (glutathione) activity
Cross-references: MetaCyc PRODISULFREDUCT-RXN; KEGG R03915

Enzymes curated in Swiss-Prot (10 proteins, 7 organisms):
- Epinephelus coioides (Orange-spotted grouper) (Epinephelus nebulosus): Txndc12, Thioredoxin domain-containing protein 12 (H9D1R1; physiological direction right-to-left; experimental; PMID:22789714)
- Homo sapiens (Human): TXNDC12, Thioredoxin domain-containing protein 12 (O95881; physiological direction right-to-left; experimental; PMID:12761212); DNAJC10, Endoplasmic reticulum disulfide reductase DNAJC10 (Q8IXB1; physiological direction left-to-right; curator inference; PMID:23769672, PMID:37739037)
- Mus musculus (Mouse): Txndc12, Thioredoxin domain-containing protein 12 (Q9CQU0; physiological direction right-to-left; by similarity); Dnajc10, Endoplasmic reticulum disulfide reductase DNAJC10 (Q9DC23; physiological direction left-to-right; experimental; PMID:18653895)
- Bos taurus (Bovine): TXNDC12, Thioredoxin domain-containing protein 12 (Q5E936; physiological direction right-to-left; by similarity)
- Pongo abelii (Sumatran orangutan) (Pongo pygmaeus abelii): DNAJC10, Endoplasmic reticulum disulfide reductase DNAJC10 (Q5R5L3; physiological direction left-to-right; by similarity)
- Rattus norvegicus (Rat): Txndc12, Thioredoxin domain-containing protein 12 (Q498E0; physiological direction right-to-left; by similarity); Dnajc10, Endoplasmic reticulum disulfide reductase DNAJC10 (Q498R3; physiological direction left-to-right; by similarity)
- Xenopus laevis (African clawed frog): dnajc10, Endoplasmic reticulum disulfide reductase DNAJC10 (Q6NRT6; physiological direction left-to-right; by similarity)

Literature: PMID:1170876, PMID:9177728, PMID:12761212
